# FYB2 (FYN binding protein 2)

Organism: Homo sapiens
Source: PhosphoSitePlus regulatory sites

Modified sites with a known effect (3):
- Y491 phosphorylation: SSISEEIyDDVEYSR | function: molecular association, regulation; intracellular localization | process: signaling pathway regulation | protein binding: SLP76 (induced) | PMID 27335501
- Y521 phosphorylation: SEENRELyEDVYKTK | function: intracellular localization | process: signaling pathway regulation | PMID 27335501
- Y587 phosphorylation: KSQEVIIyDDVDLSE | function: molecular association, regulation; intracellular localization | process: signaling pathway regulation | protein binding: SLP76 (induced) | PMID 27335501

Protein type: Adaptor/scaffold
UniProt: Q5VWT5
